Transcription factor: TBL1XR1 (TBL1X/Y related 1)
Species: Homo sapiens
Database: CollecTRI
Content: signed transcription factor to target gene interactions collected from curated and text-mined resources

Targets with no sign in the literature, counted as activated by default (1):
- SMAD7 (SMAD family member 7): IntAct; PMID 19032343
